SHP
Class: nuclear hormone receptor
Family: 0B. DAX-like receptors
Genes: human NR0B2; mouse Nr0b2; rat Nr0b2

Ligands:
compound 10 [PMID: 18759424] (binding; pIC50 6.3; human; PMID 18759424)